BIVM-ERCC5 (Homo sapiens): relations recorded in Comparative Toxicogenomics Database

BIVM-ERCC5 is affected by aflatoxin M1 [PMID 30928695]; cisplatin [PMID 27392435]; cordycepin [PMID 34858524]; doxorubicin [PMID 29803840].